MNXR173818: fatty acid:hydroperoxide oxidoreductase (RH-hydroxylating)

Reaction: 2-Hydroxy fatty acid (MNXM728363) + H2O (WATER) = H2O2 (MNXM732620) + Fatty acid (MNXM739622)
Not balanced or not checked.
Compounds:
- 2-Hydroxy fatty acid (MNXM728363; seedM:cpd21102)
- H2O (WATER; mnx:WATER), H2O, charge 0, SMILES [H]O[H]
- H2O2 (MNXM732620; chebi:16240), H2O2, charge 0, SMILES [H]OO[H]
- Fatty acid (MNXM739622; seedM:cpd19000), CHO2*, charge 0, SMILES [*]C(=O)O[H]
EC numbers: 1.11.2.4 (fatty-acid peroxygenase)

The same reaction in each source database:
- ModelSEED rxn16588 (fatty acid:hydroperoxide oxidoreductase (RH-hydroxylating); R09740): H2O2 + Fatty acid = H2O + 2-Hydroxy fatty acid
